Curated chemical-gene interactions, Comparative Toxicogenomics Database
Organism: Equus caballus

Interactions in context:
- [CYP3A94 protein results in increased hydroxylation of Testosterone] which results in increased chemical synthesis of the compound (PMID 28238727)
- Ketoconazole inhibits the reaction [[CYP3A94 protein results in increased hydroxylation of Testosterone] which results in increased chemical synthesis of the compound] (PMID 28238727)
- [CYP3A95 protein results in increased hydroxylation of Testosterone] which results in increased chemical synthesis of the compound (PMID 28238727)
- [CYP3A97 protein results in increased hydroxylation of Testosterone] which results in increased chemical synthesis of the compound (PMID 28238727)

Effects on cell and tissue processes:
- [Ketoconazole results in decreased androgen metabolic process] which results in decreased chemical synthesis of the compound, in Microsomes, Liver (PMID 24479850)
- [Quercetin results in decreased androgen metabolic process] which results in decreased chemical synthesis of the compound, in Microsomes, Liver (PMID 24479850)
- [Troleandomycin results in decreased androgen metabolic process] which results in decreased chemical synthesis of the compound, in Microsomes, Liver (PMID 24479850)

Compound: 6 beta-hydroxytestosterone (MeSH C025591)
